Pathway figure: Figure can be read from the upper-left corner in an anti-clockwise direction
Paper: Classic and alternative red blood cell storage strategies: seven years of “-omics” investigations. Lello Zolla, et al. Blood Transfus. 2015 Jan;13(1):21-31. PMC4317086, F1
Automatic matches of the figure's words to Homo sapiens gene names (unchecked): PRDX2, ADO, RHAG

Caption: The figure can be read from the upper-left corner in an anti-clockwise direction. An overview of the main biochemical changes of red blood cells (RBC) ageing in vitro under blood bank conditions.Cation homeostasis (K+, Ca2+) is dysregulated by low temperatures and progressive depletion of high-energy phosphate reservoirs (adenosine triphosphate - ATP and 2,3-diphosphoglycerate - DPG). Glucose (additive solution) is internalised through GLUT transporters and consumed through the Emden-Meyerhof glycolytic pathway, in order to produce ATP, lactate (LAC) and promote pH lowering. Storage also results in a progressive decrease of S-nitrosothiol-haemoglobin (Hb). However, low temperatures and the progressive accumulation of oxidative stress (probably triggered by Hb-mediated Fenton reactions) promote a metabolic diversion towards the pentose phosphate pathway, in order to produce oxidized glutathione (GSSG)- reducing NADPH from glucose 6-phosphate (G6P). Pentose phosphate pathway intermediates can re-enter glycolysis or proceed towards the purine salvage pathway (also influenced by adenosine and inosine in the additive/rejuvenation solution). Alterations to calcium (Ca2+) homeostasis (and of other second messenger signalling molecules, such as cAMP and AMP) promote the activation of specific kinases (e.g. PKC, PKA, AMPK) or activate proteolytic enzymes (such as calpains) that start digesting structural and functional proteins in the cytosol and membrane, above all band 3 (AE1). Anion exchanger 1/band 3 (AE1) is responsible for the chloride shift, whereby bicarbonate (HCO3−) is exchanged for chloride (Cl−), thus modulating anion homeostasis, intracellular pH and, indirectly, Hb-oxygen affinity and thus gas exchange. Fragmentation of the cytosolic domain of AE1 (also mediated by reactive oxygen species, ROS) promotes displacement of glycolytic enzymes (thereby bound/inhibited) and structural proteins (ankyrin, ANK, band 4.2 and 4.1). Enhanced oxidation of cytosolic proteins is partly challenged by antioxidant defences (SOD1, PRDX2) and chaperone molecules (heat shock proteins, HSP), while they progressively result in the accumulation of redox modifications to proteins (carbonylation, glycation of haemoglobin [HbA1c], protein fragmentation) and lipids (lipid peroxidation, accumulation of prostaglandins in the supernatant). Alternative degradation strategies for proteins (proteasome, eventually extruded in the supernatant) and lipids (sphingomyelinase-dependent accumulation of ceramides) also play a role in this process. Progressive leaching of plasticizers (DEHP) from the plastic bag results in local accumulation in cell membranes. At the membrane level, AE1 clusters, exposure of phosphatidylserine (PS) in the outer leaflet, and lipid raft formation alter the pro-immunogenic potential of RBC. Taken together, these alterations affect membrane deformability, increase osmotic fragility and promote vesiculation, a process in which micro- and nanovesicles are shed in order to eliminate irreversibly altered proteins (including traces of glycolytic enzymes), enriched with haemoglobin and lipid raft proteins, membrane portions (also exposing common rheological antigens, such as CD47, Rh, RhAG, glycophorin A-GPA). Reprinted with permission from D’Alessandro and Zolla, Biochemistry of red cell aging in vivo and storage lesions. European Haematology Association - EHA 18 Educational Book; Haematologica 2013; 98 (Suppl 1): 389–96.
